Possible Homo sapiens genes, matched automatically to the figure's text: STAT3, KEAP1, IL6R, MIR221, MIR222, SOD2, MYF5

Caption: Simplified representation of the action exerted by ROS and inflammation on certain cellular pathways
Paper: The Role of Polyphenols in Regulating Skeletal Muscle Development and Homeostasis: Molecular Mechanisms and Potential Medical Applications. Roberto Mattioli, et al. Mol Nutr Food Res. 2026 Apr 25;70(NA). PMC13109671, F4
Pathway figure: Polyphenols in Regulating Skeletal Muscle Development and Homeostasis: Molecular Mechanisms and Potential Medical Applications
